SynGO synapse annotation of Prickle2
Organism: Mus musculus
Type: Gene Ontology causal activity model
Rationale: Disrupting mouse Prickle2 reduced dendrite arborization, synapse number, and synapse size in hippocampal neurons. "We assessed PSD size and number using transmission electron microscopy (TEM) in the hippocampus and amygdala of Prickle2-/- mice and Prickle2+/+ controls (Fig. 3). We found that PSD size and synapse number were significantly reduced in the Prickle2-/- hippocampus in both the dentate gyrus (DG) and CA1 (Fig. 3 a-c). Interestingly, given that Prickle2-/- mice had normal amygdala-dependent behavior, both PSD size and synapse number were normal in the lateral amygdala of Prickle2-/- mice (Fig. 3d)." "we assessed hippocampal dendrite morphology using cultured primary hippocampal Prickle2+/+ and Prickle2-/- neurons by Sholl Analysis (Fig. 4 d, e). Prickle2-/- neurons showed a significant decrease in dendritic arborization evidenced by fewer intersections (Fig. 4 d, e). Overexpression of GFP-tagged wild-type human PRICKLE2 (hPk2-GFP) in Prickle2+/+ neurons greatly increased dendritic complexity, and rescued deficits present in Prickle2-/- neurons (Fig. 4 e).". Experimental description: Authors used Prickle2 mutant mice (Accession number CDB0435K).

Annotated activities:
1. activity of Prickle2 [PMID 23711981]
   part of: regulation of postsynaptic density assembly (occurs in glutamatergic synapse (part of hippocampal formation)) [PMID 23711981]

Gene products: Prickle2